Ces1f (MGI:MGI:2142687)
GO-CAM causal activity model. Organism: Mus musculus.

Annotated activities:
- Ces1f acts causally upstream of or within short-chain fatty acid catabolic process [PMID 16804080]
Other statements:
- Ces1f (located in cytosol) [PMID 16804080]
- Ces1f (located in lipid droplet) [PMID 16804080]